Organism: Maricaulis maris (strain MCS10) (Caulobacter maris)

Sub-pathway: CoA from (R)-pantothenate
Step 1 of 5: Type III pantothenate kinase, gene coaX (Mmar10_1370), UniProt Q0APX5, EC 2.7.1.33
  (R)-pantothenate + ATP = (R)-4'-phosphopantothenate + ADP + H(+) [RHEA:16373]
  Cofactors: NH4(+), K(+)
  Location: Cytoplasm
  Evidence for the pathway: by sequence model

Pathway: coenzyme A biosynthesis (cofactor biosynthesis) in Maricaulis maris (strain MCS10) (Caulobacter maris).
